S1pr4 (MGI:MGI:1333809)
Organism: Mus musculus
Type: Gene Ontology causal activity model

Annotated activities:
- S1pr4 has G protein-coupled receptor activity [author statement supported by traceable reference: PMID 11443127]
- S1pr4 acts causally upstream of or within adenylate cyclase-activating G protein-coupled receptor signaling pathway [direct assay: PMID 11443127]
Other statements:
- S1pr4 (located in plasma membrane) [author statement supported by traceable reference: PMID 11443127]